# GcvA regulon

Organism: Photorhabdus luminescens subsp. laumondii TTO1
Source: RegPrecise 3
Regulator type: Transcription factor
Regulation mode: dual
Size: 4 genes in 2 operons
Method: comparative genomics reconstruction; positions are relative to the first gene's start codon

Regulated operons:
- gcvA. Site: ATTACAAAAACTAAT at -65 (score 5.3). Genes: gcvA (plu0652): Glycine cleavage system transcriptional activator GcvA.
- gcvT-gcvH-gcvP. Sites: CTGAAAAAATCTAAT at -372 (score 5); ATAACTTTTTCTCAT at -340 (score 4). Genes: gcvT (plu3598): Aminomethyltransferase (glycine cleavage system T protein) (EC 2.1.2.10); gcvH (plu3597): Glycine cleavage system H protein; gcvP (plu3596): Glycine dehydrogenase [decarboxylating] (glycine cleavage system P protein) (EC 1.4.4.2).

Biological process: Glycine metabolism
Effector: Glycine
Regulator family: LysR
Regulator locus tag: plu0652
Regulog: GcvA - Enterobacteriales
